MNXR194702: reaction in the MetaNetX namespace

Reaction: a very long-chain fatty acyl-CoA + H2O = CoA + a very long-chain fatty acid
Not balanced or not checked.
Compounds:
- a very long-chain fatty acyl-CoA (MNXM1089170; chebi:138261), C22H31N7O17P3S*, charge -4, SMILES [*]C(=O)SCCNC(=O)CCNC(=O)[C@H](O)C(C)(C)COP(=O)([O-])OP(=O)([O-])OC[C@H]1O[C@@H](N2C=NC3=C2N=CN=C3N)[C@H](O)[C@@H]1OP(=O)([O-])[O-]
- H2O (WATER; mnx:WATER), H2O, charge 0, SMILES [H]O[H]
- CoA (MNXM727276; chebi:57287), C21H32N7O16P3S, charge -4, SMILES CC(C)(COP(=O)([O-])OP(=O)([O-])OC[C@H]1O[C@@H](N2C=NC3=C2N=CN=C3N)[C@H](O)[C@@H]1OP(=O)([O-])[O-])[C@@H](O)C(=O)NCCC(=O)NCCS
- a very long-chain fatty acid (MNXM88827; chebi:58950), CO2*, charge -1, SMILES [*]C(=O)[O-]

The same reaction in each source database:
- Rhea 67072: a very long-chain fatty acyl-CoA + H2O = a very long-chain fatty acid + CoA + H(+)
